ynjH
Escherichia coli K-12 MG1655, RegulonDB 14.5

Location: 1841863-1842135, reverse strand
Promoter sequences: the transcription start is the capital letter

Genes in order:
1. ynjH (b1760): DUF1496 domain-containing protein YnjH

Transcription units:
- ynjH, from promoter ynjHp2 (sigma28), start -53 from ynjH, sequence gcaaattaataacgagagtaatctcataaccaaatgcgataactcagacgctaaagttttGccacccggctaccgttatca. Weak evidence.
- ynjH, from promoter ynjHp1 (sigma28), start -28 from ynjH, sequence ataaccaaatgcgataactcagacgctaaagttttgccacccggctaccgttatcagtagCagagacaataacgttaagga. Weak evidence.
